iIS312_Trypomastigote: *Valine, leucine, and isoleucine biosynthesis
Organism: Trypanosoma cruzi Dm28c
3 reactions and 3 genes.

1. Leucyl-tRNA synthetase (LEUTRS), EC 6.1.1.4
   ATP C10H12N5O13P3 + L-Leucine + TRNA(Leu) -> AMP C10H12N5O7P + L-Leucyl-tRNA(Leu) + Diphosphate  (cytosol)
   Genes: TCDM_08673
   KEGG R03657; MetaNetX MNXR101053

2. Isoleucyl-tRNA synthetase (ILETRS), EC 6.1.1.5
   ATP C10H12N5O13P3 + L-Isoleucine + TRNA(Ile) -> AMP C10H12N5O7P + L-Isoleucyl-tRNA(Ile) + Diphosphate  (cytosol)
   Genes: TCDM_03509
   KEGG R03656; MetaNetX MNXR100820

3. Valyl-tRNA synthetase (VALTRS), EC 6.1.1.9
   ATP C10H12N5O13P3 + TRNA(Val) + L-Valine -> AMP C10H12N5O7P + Diphosphate + L-Valyl-tRNA(Val)  (cytosol)
   Genes: TCDM_14317
   KEGG R03665; MetaNetX MNXR105186

Genes: TCDM_08673, TCDM_03509, TCDM_14317